EC 1.11.1.5: cytochrome-c peroxidase

Class: Oxidoreductases (EC 1.-.-.-) > Acting on a peroxide as acceptor (EC 1.11.-.-) > Peroxidases (EC 1.11.1.-)
Reaction catalysed:
- 2 Fe(II)-[cytochrome c] + H2O2 + 2 H(+) = 2 Fe(III)-[cytochrome c] + 2 H2O
Rhea reactions: 2 Fe(II)-[cytochrome c] + H2O2 + 2 H(+) = 2 Fe(III)-[cytochrome c] + 2 H2O (RHEA:16581)
Cofactors recorded on its proteins: heme b (16), heme c (5)

Swiss-Prot proteins (22 in 19 organisms):
- Aspergillus fumigatus (strain ATCC MYA-4609 / CBS 101355 / FGSC A1100 / Af293) (Neosartorya fumigata): ccp1 (Q4WPF8)
- Aspergillus nidulans (strain FGSC A4 / ATCC 38163 / CBS 112.46 / NRRL 194 / M139) (Emericella nidulans): ccp1 (P0C0V3)
- Candida albicans (strain SC5314 / ATCC MYA-2876) (Yeast): CCP1 (Q5AEN1)
- Candida glabrata (strain ATCC 2001 / BCRC 20586 / JCM 3761 / NBRC 0622 / NRRL Y-65 / CBS 138) (Yeast) (Nakaseomyces glabratus): CAGL0K08184g (Q6FMG7)
- Cryptococcus deneoformans (strain B-3501A) (Cryptococcus neoformans var. neoformans serotype D): CCP1 (P0CP55)
- Cryptococcus deneoformans (strain JEC21 / ATCC MYA-565) (Cryptococcus neoformans var. neoformans serotype D): CCP1 (P0CP54)
- Cryptococcus neoformans (strain H99 / ATCC 208821 / CBS 10515 / FGSC 9487) (Cryptococcus neoformans var. grubii serotype A): CCP1 (Q6URB0)
- Debaryomyces hansenii (strain ATCC 36239 / CBS 767 / BCRC 21394 / JCM 1990 / NBRC 0083 / IGC 2968) (Yeast) (Torulaspora hansenii): CCP1 (Q6BKY9)
- Denitromonas iodatirespirans: idrP1 (P0DV68), idrP2 (P0DV69)
- Gibberella zeae (strain ATCC MYA-4620 / CBS 123657 / FGSC 9075 / NRRL 31084 / PH-1) (Wheat head blight fungus) (Fusarium graminearum): CCP1 (Q4ING3)
- Kluyveromyces lactis (strain ATCC 8585 / CBS 2359 / DSM 70799 / NBRC 1267 / NRRL Y-1140 / WM37) (Yeast) (Candida sphaerica): CCP1 (Q6CW24)
- Mycosarcoma maydis (Corn smut fungus) (Ustilago maydis): CCP1 (Q4PBY6)
- Neurospora crassa (strain ATCC 24698 / 74-OR23-1A / CBS 708.71 / DSM 1257 / FGSC 987): ccp-1 (Q7SDV9)
- Nitrosomonas europaea (strain ATCC 19718 / CIP 103999 / KCTC 2705 / NBRC 14298): ccp (P55929)
- Pseudomonas aeruginosa (strain ATCC 15692 / DSM 22644 / CIP 104116 / JCM 14847 / LMG 12228 / 1C / PRS 101 / PAO1): ccpA (P14532)
- Pseudomonas sp. (strain SCT): idrP1 (A0A391NGM7), idrP2 (A0A391NKV7)
- Pyricularia oryzae (strain 70-15 / ATCC MYA-4617 / FGSC 8958) (Rice blast fungus) (Magnaporthe oryzae): CCP1 (A4QVH4)
- Saccharomyces cerevisiae (strain ATCC 204508 / S288c) (Baker's yeast): CCP1 (P00431)
- Yarrowia lipolytica (strain CLIB 122 / E 150) (Yeast) (Candida lipolytica): YALI0D04268g (Q6CAB5), CCP1 (Q6C0Z6)
